One subsystem of Recon3D flux-consistent model, a genome-scale metabolic model of Homo sapiens, version 3.01: 5 reactions and 6 genes.

- Proton + Nicotinamide Adenine Dinucleotide Phosphate - Reduced + Desmosterol -> Nicotinamide Adenine Dinucleotide Phosphate + Cholesterol in the endoplasmic reticulum. Desmosterol Reductase, encoded by DHCR24. PMID 17015489, 18216769, 6833883, 11229876, 12121718. Enterocytes stand next to liver in endogenous cholesterol synthesis. in rats they provide 25% of bodys cholesterol. the crypt epithelial cells synthesize maximum cholesterol when compared to other parts of the GI tract (PMCID: PMC292609). Reactions till farnesyl pyrophosphate operates in cytosol, however, further steps including squalene synthase operates in E.R (Harpers illustrated Biochemistry (2009) 28th edition, Lange medical publications, chapter 26, page 224-227). all the cholesterol synthesis enzymes have also been found in peroxisomes (PMID: 12121718), no evidence for enterocyte sub-ce
- Adenosine Triphosphate + (R)-Mevalonate -> Proton + Adenosine Diphosphate + (R)-5-Phosphonatomevalonate in the cytosol. Mevalonate Kinase (ATP) Cytosol, encoded by MVK. PMID 17015489, 18216769, 6833883, 11229876, 12121718. Enterocytes stand next to liver in endogenous cholesterol synthesis. in rats they provide 25% of bodys cholesterol. the crypt epithelial cells synthesize maximum cholesterol when compared to other parts of the GI tract (PMCID: PMC292609). Reactions till farnesyl pyrophosphate operates in cytosol, however, further steps including squalene synthase operates in E.R (Harpers illustrated Biochemistry (2009) 28th edition, Lange medical publications, chapter 26, page 224-227). all the cholesterol synthesis enzymes have also been found in peroxisomes (PMID: 12121718), no evidence for enterocyte sub-ce
- Adenosine Triphosphate + (R)-5-Phosphonatomevalonate -> Adenosine Diphosphate + (R)-5-Diphosphomevalonate in the cytosol. Phosphomevalonate Kinase, Cytosol, encoded by PMVK. PMID 17015489, 18216769, 6833883, 11229876, 12121718. Enterocytes stand next to liver in endogenous cholesterol synthesis. in rats they provide 25% of bodys cholesterol. the crypt epithelial cells synthesize maximum cholesterol when compared to other parts of the GI tract (PMCID: PMC292609). Reactions till farnesyl pyrophosphate operates in cytosol, however, further steps including squalene synthase operates in E.R (Harpers illustrated Biochemistry (2009) 28th edition, Lange medical publications, chapter 26, page 224-227). all the cholesterol synthesis enzymes have also been found in peroxisomes (PMID: 12121718), no evidence for enterocyte sub-ce
- Adenosine Triphosphate + (R)-5-Diphosphomevalonate -> Adenosine Diphosphate + Orthophosphate + Carbon Dioxide + Isopentenyl Diphosphate in the cytosol. Diphosphomevalonate Decarboxylase, Cytosol, encoded by MVD. PMID 17015489, 18216769, 6833883, 11229876, 12121718. Enterocytes stand next to liver in endogenous cholesterol synthesis. in rats they provide 25% of bodys cholesterol. the crypt epithelial cells synthesize maximum cholesterol when compared to other parts of the GI tract (PMCID: PMC292609). Reactions till farnesyl pyrophosphate operates in cytosol, however, further steps including squalene synthase operates in E.R (Harpers illustrated Biochemistry (2009) 28th edition, Lange medical publications, chapter 26, page 224-227). all the cholesterol synthesis enzymes have also been found in peroxisomes (PMID: 12121718), no evidence for enterocyte sub-ce
- Isopentenyl Diphosphate <-> Dimethylallyl Diphosphate in the cytosol. Isopentenyl-Diphosphate D-Isomerase (EC 5.3.3.2), encoded by IDI1 or IDI2. PMID 17015489, 18216769, 6833883, 11229876, 12121718. Enterocytes stand next to liver in endogenous cholesterol synthesis. in rats they provide 25% of bodys cholesterol. the crypt epithelial cells synthesize maximum cholesterol when compared to other parts of the GI tract (PMCID: PMC292609). Reactions till farnesyl pyrophosphate operates in cytosol, however, further steps including squalene synthase operates in E.R (Harpers illustrated Biochemistry (2009) 28th edition, Lange medical publications, chapter 26, page 224-227). all the cholesterol synthesis enzymes have also been found in peroxisomes (PMID: 12121718), no evidence for enterocyte sub-ce

Subsystem: Squalene and cholesterol synthesis